guanitoxin biosynthetic gene cluster from Sphaerospermopsis torques-reginae ITEP-024 (MIBiG BGC0002148)

Organism: Sphaerospermopsis torques-reginae ITEP-024 (NCBI taxon 984208)
Biosynthetic class: other ('Alkaloid')
Locus: CP080598.1, positions 3534861-3547442. Evidence linking the locus to the compound: Enzymatic assays; Gene expression correlated with compound production; Heterologous expression
Annotation: completeness complete, quality questionable.

Compounds
- guanitoxin: also called anatoxin-a(S); C7H17N4O4P, 252.0987 Da; class Arginine-derived; moieties organophosphate; SMILES CN(C)C[C@H]1CN=C(N1OP(=O)(O)OC)N; bioactivity: inhibitor, neurotoxic, cytotoxic; structure evidence: NMR [doi:10.1021/jacs.2c01424]; database ids cyanometdb:CyanoMetDB_0313, pubchem:114989

Enzyme order: GntB -> GntC -> GntD -> GntG -> GntE -> GntF -> GntA -> GntI -> GntJ => guanitoxin (CN(C)C[C@H]1CN=C(N1OP(=O)(O)OC)N) (makes a precursor) [doi:10.1021/jacs.2c01424]
Enzyme order: GntB -> GntC -> GntD -> GntG -> GntE -> GntF => pre-guanitoxin (CN(C)C[C@H]1NC(NC1)=N) [doi:10.1021/jacs.2c01424]

Genes, in cluster order
- gntJ (K2F26_16450, QYX30480.1): guanitoxin forming phosphate O-methyltransferase
- gntA (K2F26_16455, QYX30481.1): heme dependent pre-guanitoxin N-hydroxylase
- gntB (K2F26_16460, QYX30482.1): L-arginine gamma (S) hydroxylase
- gntC (K2F26_16465, QYX30483.1): PLP-dependent (S)-gamma-hydroxy-L-arginine cyclodehydratase. predicted role: biosynthetic, additional; domain order Aminotran_1_2
- gntD (K2F26_16470, QYX30484.1): L-enduracididine beta-hydroxylase. predicted role: biosynthetic, additional; domain order TauD
- gntE (K2F26_16475, QYX30485.1): PLP-dependent transaminase. predicted role: biosynthetic, additional; domain order Aminotran_3
- gntF (K2F26_16480, QYX30486.1): pre-guanitoxin forming N-methyltransferase
- gntG (K2F26_16485, QYX30487.1): PLP-dependent aldolase. predicted role: biosynthetic, additional; domain order Beta_elim_lyase; EC 4.1.2.48
- gntH (K2F26_16490, QYX30488.1): MBL fold metallo-hydrolase
- gntI (K2F26_16495, QYX30489.1): pre-guanitoxin N-oxide kinase. predicted role: biosynthetic, additional; domains APH
- gntT (K2F26_16500, QYX30490.1): MATE family efflux transporter. predicted role: transport

References: PMID 35583956, doi:10.1021/jacs.2c01424, doi:10.1002/jbt.2570060305